Reaction: formate [side 1] = formate [side 2]
Mass and charge balanced. Transport between compartments.

The same reaction in each source database:
- BiGG: Formate [model boundary] = Formate [extracellular]
- BiGG: Formate [cytosol] = Formate [extracellular]
- BiGG: Formate [cytosol] = Formate [chloroplast]
- BiGG: Formate [periplasm] = Formate [extracellular]
- BiGG: Formate [cytosol] = Formate [mitochondrion]
- BiGG: Formate [periplasm] = Formate [cytosol]
- BiGG: Formate [endoplasmic reticulum] = Formate [cytosol]
- BiGG: Formate [nucleus] = Formate [cytosol]
- BiGG: Formate [model boundary] = Formate [cytosol]
- MetaCyc: formate [inside] <=> formate [outside]
- Rhea: formate(in) = formate(out)
- SABIO-RK: Formate [inside] <=> Formate [outside]
- ModelSEED: Formate [inside] = Formate [outside]
- ModelSEED: Formate [outside] = Formate [inside]
- VMH: Formate [extracellular] => Formate [cytosol]
- VMH: Formate [mitochondrion] => Formate [cytosol]
- VMH: Formate [extracellular] => Formate [periplasm]
- VMH: Formate [cytosol] => Formate [extracellular]
- VMH: Formate [periplasm] => Formate [cytosol]
- VMH: Formate [cytosol] => Formate [endoplasmic reticulum]
- VMH: Formate [cytosol] => Formate [nucleus]

Names: Formate exchange; Formate transport via diffusion; Formate transport; Formate transport via diffusion (extracellular to periplasm); Formate mitochondrial transport; Formate transport via diffusion (cytoplasm to periplasm); FOR transporter, endoplasmic reticulum; Formate transport, nuclear; Sink for(c); formate transport via diffusion (extracellular to periplasm); EX_for_e; FORtex; TRANS-RXN-1.cp; Transport of formate; formate transport; formate transport via diffusion; formatetransportviadiffusion; transport of formate (passive); Transport of formate, extracellular; U203; formate mitochondrial transport; FORtm; JM_Cre_779

Source identifiers: BiGG EX_for_e, BiGG FORt, BiGG FORt_c, BiGG FORtex, BiGG FORtm, BiGG FORtppi, BiGG FORtr, BiGG FORtrn, BiGG SK_for_c, MetaCyc TRANS-RXN-1, Rhea 29679, SABIO-RK 12483, ModelSEED rxn08525, ModelSEED rxn08526, ModelSEED rxn09682, ModelSEED rxn09754, ModelSEED rxn34095, VMH FORt, VMH FORt2m, VMH FORtex, VMH FORti, VMH FORtpp, VMH FORtr, VMH FORtrn
MetaNetX MNXR99620
